MNXR201519: reaction in the MetaNetX namespace

Reaction: PMF (MNXM01) [side 1] + Na(+) (MNXM27) [side 1] + L-glutamine (MNXM37) [side 2] + L-glutamate (MNXM741173) [side 1] = PMF (MNXM01) [side 2] + Na(+) (MNXM27) [side 2] + L-glutamine (MNXM37) [side 1] + L-glutamate (MNXM741173) [side 2]
Mass and charge balanced. Transport between compartments.

The same reaction in each source database:
- Rhea 70883: L-glutamine(in) + L-glutamate(out) + Na(+)(out) + H(+)(out) = L-glutamine(out) + L-glutamate(in) + Na(+)(in) + H(+)(in)
